Reaction: H2O + 3'-LM1-NeuGc <=> N-Acylsphingosine + nLc4
KEGG reaction R06283

Equation
H2O + 3'-LM1-NeuGc <=> N-Acylsphingosine + nLc4

Compounds
- H2O (C00001, H2O)
- N-Acylsphingosine (C00195, C19H36NO3R)

Enzymes
- endoglycosylceramidase (EC 3.2.1.123)
